EC 4.6.1.1: adenylate cyclase (BRENDA) (part 3 of 25)
Reaction: ATP = 3',5'-cyclic AMP + diphosphate

Protein (continued):
- Adcy5 (P84309), Adcy2 (Q80TL1) (Adcy5 (P84309): AC5; Adcy2 (Q80TL1): AC2); Mus musculus [Baragli 2008]
- Adcy5 (Q04400) (Sprague-Dawley rats); Rattus norvegicus [Wang 2007]
- ADCY6 (O43306) (isozyme ACVI); Homo sapiens [Sakihama 2008]
- ADCY6 (O43306), ADCY3 (O60266) (ADCY6 (O43306): isozyme AC6; ADCY3 (O60266): isozyme AC3; isozyme AC3); Homo sapiens [Tovey 2008]
- ADCY6 (O43306), ADCY3 (O60266), ADCY5 (O95622), ADCY8 (P40145), ADCY7 (P51828), ADCY2 (Q08462), ADCY1 (Q08828), ADCY10 (Q96PN6) (isoenzyme AC5; isoenzyme AC9; ADCY6 (O43306): isoenzyme AC; ADCY3 (O60266): isoenzyme AC3; ADCY5 (O95622): isoenzyme AC4; ADCY8 (P40145): isoenzyme AC8; ADCY7 (P51828): isoenzyme AC7; ADCY2 (Q08462): isoenzyme AC2; ADCY1 (Q08828): isoenzyme AC1; ADCY10 (Q96PN6): isoenzyme AC); Homo sapiens [Bernatchez 2003]
- ADCY7 (P51828); Homo sapiens [Yoshimura 2006]
- ADCY7 (P51828), Adcy7 (P51829) (ADCY7 (P51828): gene Adcy7 encoding isozyme AC7); Homo sapiens [Jiang 2008]
- Adcy8 (P40146); Rattus norvegicus [Martin 2009]
- Adcy8 (P97490) (isozyme AC1; Adcy8 (P97490): isozyme AC8); Mus musculus, Mus musculus C57BL/6 [Zhang 2008]
- Adcy9 (P51830); Mus musculus [Premont 1996]
- cya (P0DKX7); Bordetella pertussis [Cheung 2009]
- cya (P0DKX7) (gene cyaA); Bordetella pertussis [Guo 2008]
- cya (P9WQ35); Mycobacterium tuberculosis, Mycobacterium tuberculosis H37Rv [Reddy 2001, Ketkar 2006, Tews 2005, Linder 2006, Findeisen 2007]
- cya (Q59119); Aeromonas hydrophila [Sismeiro 1998]
- cya1120 (Q5UFR5); Mycobacterium avium, Mycobacterium avium TN104 [Shenoy 2005]
- cyaA (P00936) (class I AC gene); Escherichia coli [Linder 2008]
- cyaB (Q9HZ23); Pseudomonas aeruginosa, Pseudomonas aeruginosa ATCC 15692 [Topal 2012]
- cyaB1 (P94181); Anabaena sp. [Linder 2007]
- cyaB1 (P94181) (PCC 7120, class III type adeylyl caclase); Anabaena sp. [Kanacher 2002]
- cyaC (O32393) (gene cyaC); Arthrospira platensis [Schlicker 2008]
- cyaC (Q8KY20); Rhizobium etli [Tellez-Sosa 2002]
- cyaG (Q9EXQ2); Arthrospira platensis [Kasahara 2001]
- I4EC00, I4EC01; Apis mellifera [Balfanz 2012]
- MT3748 (O06362), Rv1120c (O06572), lipJ (O07732), Rv2488c (O53213), Rv0386 (O53720), Rv2435c (P71914), Rv1647 (P94982), Rv1359 (P9WM05), Rv2212 (P9WMU7), Rv0891c (P9WMV1), Rv1320c (P9WQ29), Rv1319c (P9WQ31), Rv1318c (P9WQ33), cya (P9WQ35), Rv1358 (Q11028); Mycobacterium tuberculosis [Shenoy 2006]
- O77079; Trypanosoma cruzi [D'Angelo 2002]
- Oscil6304_3613 (K9TLZ5); Oscillatoria acuminata, Oscillatoria acuminata PCC 6304 [Ohki 2016, Ohki 2017]
- pacA (Q8S9F2) (alpha subunit); Euglena gracilis [Zhou 2016]
- Q1MU16; Apis mellifera [Wachten 2006]
- Q73S12, Q73T75, Q73WG5, Q73WI8, Q73X03, Q73X69, Q73XQ9, Q73Y78, Q740J3, Q740N2, Q740R3, Q744B5; Mycobacterium avium subsp. paratuberculosis [Shenoy 2006]
- Q7A2D9, Q8YMH0, Q8YVS0; Nostoc sp. PCC 7120 = FACHB-418 [Linder 2006]
- Q7CH76; Yersinia pestis [Gallagher 2006, Gallagher 2011]
- Q7Z1B9 (maximal PfACalpha mRNA expression in the sexual stage); Plasmodium falciparum [Muhia 2003]
- Rv2435c (P71914) (putative adenylate cyclase; H37Rv); Mycobacterium tuberculosis, Mycobacterium tuberculosis H37Rv [Abdel Motaal 2006]
- Rv2488c (O53213), Rv0386 (O53720), Rv2435c (P71914), Rv1647 (P94982), Rv1359 (P9WM05), Rv2212 (P9WMU7), Rv0891c (P9WMV1), Rv1320c (P9WQ29), Rv1319c (P9WQ31), Rv1318c (P9WQ33), cya (P9WQ35); Mycobacterium tuberculosis H37Rv [Shenoy 2006]
- sac1 (B3KYI7) (a self-fertile filamentous ascomycete, several strains, overview, gene sac1); Sordaria macrospora [Kamerewerd 2008]

Natural substrates and products:
- AC1 is expressed throughout the trigeminal pathway; Mus musculus [Iwasato 2008]
- CyaA increases the cAMP level and activates PKA in human host T lymphocytes, treatment of human T-lymphocytes with CyaA results in profound impairment of T-lymphocyte activation and chemotaxis, caused by inhibition of T-cell antigen receptor and chemokine receptor signaling via a cAMP/protein kinase A-dependent pathway, overview. The biological effects of the toxin are paralleled by inhibition of the activation of mitogen-activated protein kinases; Bordetella pertussis [Paccani 2008]
- Epstein Barr virus infection of B-lymphocyte renders the cells resistent against to cAMP/PKA-mediated growth inhibition, and the infection abolishes enzyme activation by forskolin, NaF, and G proteins, and the ability of forskolin to inhibit camptothecin-induced apoptosis, and it abolishes the inhibitory effect of forskolin on apoptosis induced by S phase-specific cytotoxic drugs, overview; Homo sapiens [Kloster 2008]
- Ras1p and Cyr1p work as a complex that constitutes part of a sensor/effector machinery, and their interaction ensures proper protein folding for optimal ligand sensing and/or subsequent allosteric activation of the catalytic domain, without Ras1p the system functions partially, thereby requiring strong inducing signals to activate downstream events for hyphal growth, overview; Candida albicans [Xu 2008]
- a synergism between the Gs and G13 pathways, mediated by the S1P2 receptor and the heterotrimeric G protein G13, occurs through regulation of a specific isoform of adenylyl cyclase, G13 regulation of AC7 activity is mediated by its alpha-subunit, overview; Homo sapiens [Jiang 2008]
- a synergism between the Gs and G13 pathways, mediated by the S1P2 receptor and the heterotrimeric G protein G13, occurs through regulation of a specific isoform of adenylyl cyclase, G13 regulation of AC7 activity is mediated by its alpha-subunit, overview. Overexpression of Galpha12/13QL is unlikely to regulate the activity of Gs, rather it acts to attenuate the G13 pathway that converges on AC7; Homo sapiens [Jiang 2008]
- adenylyl cyclase and cAMP formation in mood disorders and the role of the enzyme protein kinase A, mood disorders are among the most prevalent and recurrent forms of psychiatric illnesses, mechanistic basics, overview. In depressed patients, the expression of stimulatory G protein is increased and of inhibitory G protein is decreased, which suggests greater stimulation of the cAMP pathway; Homo sapiens [Dwivedi 2008]
- adenylyl cyclase-5 activity in the nucleus accumbens regulates anxiety-related behavior, overview; Mus musculus [Kim 2008]
- at high toxin concentrations, non-acylated CyaA can intoxicate macrophages by delivery of the catalytic domain. CyaA, but not mutant CyaA*, is able to induce caspase 3/7 activity, CyaA causes 50% inhibition of the zymosan-stimulated oxidative burst; Bordetella pertussis [Cheung 2009]
- concomitant activation of adenylyl cyclase suppresses the opposite influences of CB1 cannabinoid receptor agonists on tyrosine hydroxylase expression, overview; Mus musculus, Mus musculus C57BL/6 [Bosier 2009]
- cyclase 2 and 5 constitutively form a functional heterodimeric complex in HEK293 cells, overview; Mus musculus [Baragli 2008]
- cyclases 2 and 5 constitutively form a functional heterodimeric complex in HEK293 cells, overview; Mus musculus [Baragli 2008]
- increases in cAMP in sporozoites are required for apical regulated exocytosis for migration through human host liver cells, exocytosis with increased cAMP levels reduces sporozoite migration through host cells, confirming that such extensive migration is no longer necessary when exocytosis is induced by elevations in the level of cAMP, overview; Plasmodium falciparum [Ono 2008]
- increases in cAMP in sporozoites are required for apical regulated exocytosis for migration through rodent host liver cells, exocytosis with increased cAMP levels reduces sporozoite migration through host cells, confirming that such extensive migration is no longer necessary when exocytosis is induced by elevations in the level of cAMP, overview; Plasmodium berghei, Plasmodium yoelii [Ono 2008]
- inhibition of adenylyl cyclase and cAMP production is involved in somatostatin anti-angiogenic actions, neoangiogenesis is a response to retinal hypoxia that is inhibited by somatostatin through its subtype 2 receptor, sst2, hypoxia increases AC responsiveness, especially of isozyme ACVII, in wild-type retinas and in retinas lacking sst2, but not in sst2-overexpressing retinas, overview; Mus musculus [Ristori 2008]
- key to regulation of AC is the interface between the C1 and C2 domains which forms a single ATP-binding site, regulatory patterns and mechanisms for the various isozyme groups, detailed overview; Mus musculus [Sadana 2009]
- key to regulation of adenylate cyclase is the interface between the C1 and C2 domains which forms a single ATP-binding site, regulatory patterns and mechanisms for the various isozyme groups, detailed overview; Mammalia, Mus musculus [Sadana 2009]
- netrin-1 does not alter cAMP levels in axons attracted by this cue, and soluble adenylyl cyclase is not required for axon guidance to netrin-1; Rattus norvegicus, Mus musculus [Moore 2008]
- plant soluble adenylyl cyclases are part of a complex signaling system affected by biotic and abiotic factors, e.g. low temperature, phytohormones, biogenic inductors, light, viruses, and bacterial metabolites; Solanum tuberosum, Nicotiana tabacum, Medicago sativa, Bryum argenteum [Lomovatskaya 2008]
- potentiation of IP3-evoked Ca2+-signals by PTH specifically requires AC6 and IP3R2 receptor, the muscarinic receptors, that alone evoke Ca2+ release, are distributed differently to those that release Ca2+ in synergy with cAMP, overview. Focal inhibition of the enzyme more effectively inhibits Ca2+ signaling than global inhibition; Homo sapiens [Tovey 2008]
- reduction of adenylyl cyclase activity induced by NaF and the increase in the Gi/Gs ratio can explain the changes in neurotransmission in olfactory bulbectomy rats, overview. Two weeks after surgery and compared to sham controls, olfactory bulbectomy rats display reduced NaF-stimulated adenylyl cyclase activity and increased Gi/Gs ratios in the hypothalamus, pre-frontal and cingulate cortices but not in the amygdala, hippocampus and caudate nucleus. No differences are found in basal or forskolin-stimulated conditions; Rattus norvegicus [Wann 2009]
- reduction of adenylyl cyclase activity induced by NaF and the increase in the Gi/Gs ratio could explain the changes in neurotransmission in humans with depression; Homo sapiens [Wann 2009]
- sickle red cell adhesion contributes to sickle cell disease pathophysiology, involving the gene interaction of gene ADCY6, encoding the adenylate cyclase, and gene ADRB2, encoding the beta2-adrenergic receptor, altered interaction affects sickel red cell adhesion to laminin, overview; Homo sapiens [Eyler 2008]
- soluble adenylyl cyclase inhibition blocks ATPase activity without affecting surface expression of the Na+ pump; Rattus norvegicus [Hallows 2009]
- soluble adenylyl cyclase is an essential component of cAMP-signalling cascades that activate sperm motility and capacitate sperm, but soluble adenylyl cyclase does not have a direct effect on hyperactivation; Mus musculus [Marquez 2008]
- the A2B adenosine receptor controls at least three independent signaling pathways, one of which is the Gs-mediated stimulation of adenylate cyclase, in mast cells and microvascular endothelial cells; Cricetulus griseus, Homo sapiens [Ryzhov 2009]
- the CyaA/cAMP-induced drop of RhoA activity yielded dephosphorylation of the actinfilament severing protein cofilin and massive actin cytoskeleton rearrangements, which were paralleled by rapidly manifested macrophage ruffling and a rapid and unexpected loss of macropinocytic fluid phase uptake. CyaA/cAMP signaling further caused a rapid and near-complete block of complement-mediated phagocytosis. CyaA-induced membrane ruffling in host cells is transient and wanes faster at higher toxin concentration, overview; Bordetella sp. [Kamanova 2008]
- the complexity of signalling by the ubiquitous second messenger cAMP is enhanced by multiple regulatory susceptibilities of its synthesis by adenylyl cyclases and degradation by phosphodiesterases, ACs receive regulatory signals from multiple sources, such as G-proteins, protein kinases, growth factors and Ca2+; Mus musculus, Rattus norvegicus [Martin 2009]
- the light- and dopamine D4 receptor-signaling pathways converge on the type 1 Ca2+/calmodulin-stimulated adenylyl cyclase to regulate cyclic AMP synthesis in photoreceptor cells, essential roles of D4 receptors and AC1 in photic control of cyclic AMP in photoreceptor cells, overview; Mus musculus, Mus musculus C57/BL6J [Jackson 2009]
- the mu-opioid selective agonists, sufentanil and DAMGO, stimulate 5'-(gamma-thio)-triphosphate binding and inhibit forskolin-stimulated adenylyl cyclase activity, through a mechanism involving pertussis toxin, PTX, sensitive Gai/o subunits, the enhanced analgesic response following combined nimodipine treatment with sufentanil is associated with adenylyl cyclase supersensitivity to the opioid inhibitory effect through a mechanism involving PTX-resistant G protein subunits, overview; Rattus norvegicus [Mostany 2008]
- the pituitary adenylate cyclase-activating polypeptide type 1 receptor, PAC1-R, a member of the 7-transmembrane domain, group 2 G-protein coupled receptor family, modulate neurotransmission and neurotrophic actions, its activation is pronociceptive. Blockade of the PAC1-R/PACAP complex by PACAP 6-38, a PAC1-R antagonist, can effectively attenuate thermal hyperalgesia and mechanical allodynia associated with inflammatory and neuropathic pain states, overview; Rattus norvegicus [Davis-Taber 2008]
- the transmembrane isozymes is regulated by forskolin and G proteins, while the soluble isozyme is insensitive; Rattus norvegicus [Lomovatskaya 2008]
- there may be ecological niches in which CyaA is not critical for the success of Bordetella bronchiseptica; Bordetella bronchiseptica [Buboltz 2008]
- type 5 adenylyl cyclase plays a major role in stabilizing heart rate in response to microgravity induced by parabolic flight, overview; Mus musculus, Mus musculus C57BL/6 [Okumura 2008]
- ATP -> 3',5'-cAMP + diphosphate; Mytilus galloprovincialis [Fabbri 2006]
- ATP -> 3',5'-cyclic AMP + diphosphate; Trypanosoma brucei, Gallus gallus, Mus musculus, Rattus norvegicus, Homo sapiens, Euglena gracilis, Paramecium tetraurelia, Tetrahymena pyriformis, Plasmodium falciparum, Anabaena sp., Mycobacterium tuberculosis, Saccharomyces cerevisiae, Rhizobium etli, Arthrospira platensis, Mycobacterium tuberculosis H37Rv, Bordetella pertussis, Trypanosoma cruzi, Canis lupus familiaris, Calliphora vicina, Apis mellifera, Pseudomonas aeruginosa, Pseudomonas aeruginosa ATCC 15692, Pocillopora damicornis, Acropora digitifera [Bieger 2000, Defer 2000, Hanoune 2001, Jasso-Chavez 2002, Weber 2003, Kanacher 2002, Shenoy 2003, Dumortier 2000, Tellez-Sosa 2002, McVey 1999, Kasahara 2001, Jaiswal 2001, Reddy 2001, Lawrence 2002, D'Angelo 2002, Litvin 2003, Muhia 2003, Baker 1999, Cumbay 2004, Tada 2001, Hatley 2001, Rhee 2000, Bernatchez 2003, Buck 1999, Asboth 2001]
- ATP -> 3',5'-cyclic AMP + diphosphate; further papers [Tesmer 1999, Pinto 2011, Imber 2014, Heindorff 2012, Balfanz 2012, Selwa 2014, Nikolic 2013, Topal 2012, Salazar 2012, Kleinboelting 2014, Barott 2013]
- ATP -> 3',5'-cyclic AMP + diphosphate (bifunctional protein harbouring adenylate cyclase and hemolytic activities); Bordetella pertussis [Gallay 2004]

References:
[Sismeiro 1998] Sismeiro, O.; Trotot, P.; Bibille, F.; Vivares, C.; Danchin, A. Aeromonas hydrophila adenylyl cyclase 2: a new class of adenylyl cyclases with thermophilic properties and sequence similarities to proteins from hyperthermophilic archaebacteria (1998), J. Bacteriol., 180, 3339-3344.
[Premont 1996] Premont, R.T.; Matsuoka, I.; Mattei, M.G.; Pouille, Y.; Defer, N.; Hanoune, J. Identification and characterization of a widely expressed form of adenylyl cyclase (1996), J. Biol. Chem., 271, 13900-13907.
[Bieger 2000] Bieger, B.; Essen, L.O. Crystallization and preliminary X-ray analysis of the catalytic domain of the adenylate cyclase GRESAG4.1 from Trypanosoma brucei (2000), Acta Crystallogr. Sect. D, 56, 359-362.
[Defer 2000] Defer, N.; Best-Belpomme, M.; Hanoune, J. Tissue specificity and physiological relevance of various isoforms of adenylyl cyclase (2000), Am. J. Physiol., 279, F400-F416.
[Hanoune 2001] Hanoune, J.; Defer, N. Regulation and role of adenylyl cyclase isoforms (2001), Annu. Rev. Pharmacol. Toxicol., 41, 145-174.
[Jasso-Chavez 2002] Jasso-Chavez, R.; Vega-Segura, A.; El-Hafidi, M.; Moreno-Sanchez, R.; Torres-Marquez, M.E. Kinetic and thermodynamic characterization of adenylyl cyclase from Euglena gracilis (2002), Arch. Biochem. Biophys., 404, 48-54.
[Weber 2003] Weber, J.H.; Vishnyakov, A.; Hambach, K.; Schultz, A.; Schultz, J.E.; Linder, J.U. Adenylyl cyclases from Plasmodium, Paramecium and Tetrahymena are novel ion channel/enzyme fusion proteins (2003), Cell. Signal., 16, 115-125.
[Kanacher 2002] Kanacher, T.; Schultz, A.; Linder, J.U.; Schultz, J.E. A GAF-domain-regulated adenylyl cyclase from Anabaena is a self-activating cAMP switch (2002), EMBO J., 21, 3672-3680.
[Gallay 2004] Gallay, J.; Vincent, M.; Li de la Sierra, I.M.; Munier-Lehmann, H.; Renouard, M.; Sakamoto, H.; Barzu, O.; Gilles, A.M. Insight into the activation mechanism of Bordetella pertussis adenylate cyclase by calmodulin using fluorescence spectroscopy (2004), Eur. J. Biochem., 271, 821-833.
[Shenoy 2003] Shenoy, A.R.; Srinivasan, N.; Subramaniam, M.; Visweswariah, S.S. Mutational analysis of the Mycobacterium tuberculosis Rv1625c adenylyl cyclase: residues that confer nucleotide specificity contribute to dimerization (2003), FEBS Lett., 545, 253-259.
[Dumortier 2000] Dumortier, F.; Vanhalewyn, M.; Debast, G.; Colombo, S.; Ma, P.; Winderickx, J.; Van Dijck, P.; Thevelein, J.M. A specific mutation in Saccharomyces cerevisiae adenylate cyclase, Cyr1K1876M, eliminates glucose- and acidification-induced cAMP signalling and delays glucose-induced loss of stress resistance (2000), Int. J. Food Microbiol., 55, 103-107.
[Tellez-Sosa 2002] Tellez-Sosa, J.; Soberon, N.; Vega-Segura, A.; Torres-Marquez, M.E.; Cevallos, M.A. The Rhizobium etli cyaC product: characterization of a novel adenylate cyclase class (2002), J. Bacteriol., 184, 3560-3568.
[McVey 1999] McVey, M.; Hill, J.; Howlett, A.; Klein, C. Adenylyl cyclase, a coincidence detector for nitric oxide (1999), J. Biol. Chem., 274, 18887-18892.
[Kasahara 2001] Kasahara, M.; Unno, T.; Yashiro, K.; Ohmori, M. CyaG, a novel cyanobacterial adenylyl cyclase and a possible ancestor of mammalian guanylyl cyclases (2001), J. Biol. Chem., 276, 10564-10569.
[Jaiswal 2001] Jaiswal, B.S.; Conti, M. Identification and functional analysis of splice variants of the germ cell soluble adenylyl cyclase (2001), J. Biol. Chem., 276, 31698-31708.
[Reddy 2001] Reddy, S.K.; Kamireddi, M.; Dhanireddy, K.; Young, L.; Davis, A.; Reddy, P.T. Eukaryotic-like adenylyl cyclases in Mycobacterium tuberculosis H37Rv: cloning and characterization (2001), J. Biol. Chem., 276, 35141-35149.
[Lawrence 2002] Lawrence, A.J.; Coote, J.G.; Kazi, Y.F.; Lawrence, P.D.; MacDonald-Fyall, J.; Orr, B.M.; Parton, R.; Riehle, M.; Sinclair, J.; Young, J.; Price, N.C. A direct pyrophosphatase-coupled assay provides new insights into the activation of the secreted adenylate cyclase from Bordetella pertussis by calmodulin (2002), J. Biol. Chem., 277, 22289-22296.
[D'Angelo 2002] D'Angelo, M.A.; Montagna, A.E.; Sanguineti, S.; Torres, H.N.; Flawia, M.M. A Novel Calcium-stimulated Adenylyl Cyclase from Trypanosoma cruzi, Which Interacts with the Structural Flagellar Protein Paraflagellar Rod (2002), J. Biol. Chem., 277, 35025-35034.
[Litvin 2003] Litvin, T.N.; Kamenetsky, M.; Zarifyan, A.; Buck, J.; Levin, L.R. Kinetic Properties of "Soluble" Adenylyl Cyclase. Synergism between calcium and bicarbonate (2003), J. Biol. Chem., 278, 15922-15926.
[Muhia 2003] Muhia, D.K.; Swales, C.A.; Eckstein-Ludwig, U.; Saran, S.; Polley, S.D.; Kelly, J.M.; Schaap, P.; Krishna, S.; Baker, D.A. Multiple splice variants encode a novel adenylyl cyclase of possible plastid origin expressed in the sexual stage of the malaria parasite Plasmodium falciparum (2003), J. Biol. Chem., 278, 22014-22022.
[Baker 1999] Baker, L.P.; Nielsen, M.D.; Impey, S.; Hacker, B.M.; Poser, S.W.; Chan, M.Y.M.; Storm, D.R. Regulation and immunohistochemical localization of bg-stimulated adenylyl cyclases in mouse hippocampus (1999), J. Neurosci., 19, 180-192.
[Cumbay 2004] Cumbay, M.G.; Watts, V.J. Novel Regulatory Properties of Human Type 9 Adenylate Cyclase (AC9) (2004), J. Pharmacol. Exp. Ther., 310, 108-115.
[Tada 2001] Tada, T.; Sekimoto, H.; Ohmori, M. Biochemical characterization of an adenylate cyclase, CyaB1, in the cyanobacterium Anabaena sp. strain PCC 7120 (2001), J. Plant Res., 114, 387-394.
[Hatley 2001] Hatley, M.E.; Gilman, A.G.; Sunahara, R.K. Expression, purification, and assay of cytosolic (catalytic) domains of membrane-bound mammalian adenylyl cyclases (2001), Methods Enzymol., 345, 127-140.
[Rhee 2000] Rhee, M.H.; Nevo, I.; Avidor-Reiss, T.; Levy, R.; Vogel, Z. Differential superactivation of adenylyl cyclase isozymes after chronic activation of the CB1 cannabinoid receptor (2000), Mol. Pharmacol., 57, 746-752.
[Bernatchez 2003] Bernatchez, R.; Belkacemi, L.; Rassart, E.; Daoud, G.; Simoneau, L.; Lafond, J. Differential expression of membrane and soluble adenylyl cyclase isoforms in cytotrophoblast cells and syncytiotrophoblasts of human placenta (2003), Placenta, 24, 648-657.
[Buck 1999] Buck, J.; Sinclair, M.L.; Schapal, L.; Cann, M.J.; Levin, L.R. Cytosolic adenylyl cyclase defines a unique signaling molecule in mammals (1999), Proc. Natl. Acad. Sci. USA, 96, 79-84.
[Asboth 2001] Asboth, G.; Price, S.A.; Bellinger, J.; Ledger, W.; Barlow, D.H.; Bernal, A.L. Characterization of adenylyl cyclases in cultured human granulosa cells (2001), Reproduction, 121, 217-228.
[Tesmer 1999] Tesmer, J.J.G.; Sunahara, R.K.; Johnson, R.A.; Gosselin, G.; Gilman, A.G.; Sprang, S.R. Two-metal-ion catalysis in adenylyl cyclase (1999), Science, 285, 756-760.
[Fabbri 2006] Fabbri, E.; Capuzzo, A. Adenylyl cyclase activity and its modulation in the gills of Mytilus galloprovincialis exposed to Cr6+ and Cu2+ (2006), Aquat. Toxicol., 76, 59-68.
[Shenoy 2005] Shenoy, A.R.; Srinivas, A.; Mahalingam, M.; Visweswariah, S.S. An adenylyl cyclase pseudogene in Mycobacterium tuberculosis has a functional ortholog in Mycobacterium avium (2005), Biochimie, 87, 557-563.
[Ketkar 2006] Ketkar, A.D.; Shenoy, A.R.; Ramagopal, U.A.; Visweswariah, S.S.; Suguna, K. A Structural Basis for the Role of Nucleotide Specifying Residues in Regulating the Oligomerization of the Rv1625c Adenylyl Cyclase from M. tuberculosis (2006), J. Mol. Biol., 356, 904-916.
[Tews 2005] Tews, I.; Findeisen, F.; Sinning, I.; Schultz, A.; Schultz, J.E.; Linder, J.U. The Structure of a pH-Sensing Mycobacterial Adenylyl Cyclase Holoenzyme (2005), Science, 308, 1020-1023.
[Yoshimura 2006] Yoshimura, M.; Pearson, S.; Kadota, Y.; Gonzalez, C.E. Identification of ethanol responsive domains of adenylyl cyclase (2006), Alcohol. Clin. Exp. Res., 30, 1824-1832.
[Wang 2007] Wang, S.C.; Lai, H.L.; Chiu, Y.T.; Ou, R.; Huang, C.L.; Chern, Y. Regulation of type V adenylate cyclase by Ric8a, a guanine nucleotide exchange factor (2007), Biochem. J., 406, 383-388.
[Linder 2006] Linder, J.U. Class III adenylyl cyclases: molecular mechanisms of catalysis and regulation (2006), Cell. Mol. Life Sci., 63, 1736-1751.
[Abdel Motaal 2006] Abdel Motaal, A.; Tews, I.; Schultz, J.E.; Linder, J.U. Fatty acid regulation of adenylyl cyclase Rv2212 from Mycobacterium tuberculosis H37Rv (2006), FEBS J., 273, 4219-4228.
[Linder 2007] Linder, J.U.; Bruder, S.; Schultz, A.; Schultz, J.E. Changes in purine specificity in tandem GAF chimeras from cyanobacterial cyaB1 adenylate cyclase and rat phosphodiesterase 2 (2007), FEBS J., 274, 1514-1523.
[Shenoy 2006] Shenoy, A.R.; Visweswariah, S.S. Mycobacterial adenylyl cyclases: biochemical diversity and structural plasticity (2006), FEBS Lett., 580, 3344-3352.
[Gallagher 2006] Gallagher, D.T.; Smith, N.N.; Kim, S.K.; Heroux, A.; Robinson, H.; Reddy, P.T. Structure of the class IV adenylyl cyclase reveals a novel fold (2006), J. Mol. Biol., 362, 114-122.
[Findeisen 2007] Findeisen, F.; Linder, J.U.; Schultz, A.; Schultz, J.E.; Bruegger, B.; Wieland, F.; Sinning, I.; Tews, I. The structure of the regulatory domain of the adenylyl cyclase Rv1264 from Mycobacterium tuberculosis with bound oleic acid (2007), J. Mol. Biol., 369, 1282-1295.
[Wachten 2006] Wachten, S.; Schlenstedt, J.; Gauss, R.; Baumann, A. Molecular identification and functional characterization of an adenylyl cyclase from the honeybee (2006), J. Neurochem., 96, 1580-1590.
[Linder 2008] Linder, J.U. Structure-function relationships in Escherichia coli adenylate cyclase (2008), Biochem. J., 415, 449-454.
[Bosier 2009] Bosier, B.; Hermans, E.; Lambert, D.M. Concomitant activation of adenylyl cyclase suppresses the opposite influences of CB(1) cannabinoid receptor agonists on tyrosine hydroxylase expression (2009), Biochem. Pharmacol., 77, 216-227.
[Eyler 2008] Eyler, C.E.; Jackson, T.; Elliott, L.E.; De Castro, L.M.; Jonassaint, J.; Ashley-Koch, A.; Telen, M.J. beta2-Adrenergic receptor and adenylate cyclase gene polymorphisms affect sickle red cell adhesion (2008), Br. J. Haematol., 141, 105-108.
[Wann 2009] Wann, B.P.; DAnjou, B.; Bah, T.M.; Webster, H.H.; Godbout, R.; Rousseau, G. Effect of olfactory bulbectomy on adenylyl cyclase activity in the limbic system (2009), Brain Res. Bull., 79, 32-36.
[Xu 2008] Xu, X.L.; Lee, R.T.; Fang, H.M.; Wang, Y.M.; Li, R.; Zou, H.; Zhu, Y.; Wang, Y. Bacterial peptidoglycan triggers Candida albicans hyphal growth by directly activating the adenylyl cyclase Cyr1p (2008), Cell Host Microbe, 4, 28-39.
[Kloster 2008] Kloster, M.M.; Hafte, T.T.; Moltzau, L.R.; Naderi, E.H.; Dahle, M.K.; Skalhegg, B.S.; Gaudernack, G.; Levy, F.O.; Naderi, S.; Blomhoff, H.K. EBV infection renders B cells resistant to growth inhibition via adenylyl cyclase (2008), Cell. Signal., 20, 1169-1178.
[Baragli 2008] Baragli, A.; Grieco, M.L.; Trieu, P.; Villeneuve, L.R.; Hebert, T.E. Heterodimers of adenylyl cyclases 2 and 5 show enhanced functional responses in the presence of Galpha s (2008), Cell. Signal., 20, 480-492.
[Kamerewerd 2008] Kamerewerd, J.; Jansson, M.; Nowrousian, M.; Poeggeler, S.; Kueck, U. Three alpha-subunits of heterotrimeric G proteins and an adenylyl cyclase have distinct roles in fruiting body development in the homothallic fungus Sordaria macrospora (2008), Genetics, 180, 191-206.
[Paccani 2008] Paccani, S.R.; Dal Molin, F.; Benagiano, M.; Ladant, D.; DElios, M.M.; Montecucco, C.; Baldari, C.T. Suppression of T-lymphocyte activation and chemotaxis by the adenylate cyclase toxin of Bordetella pertussis (2008), Infect. Immun., 76, 2822-2832.
[Okumura 2008] Okumura, S.; Tsunematsu, T.; Bai, Y.; Jiao, Q.; Ono, S.; Suzuki, S.; Kurotani, R.; Sato, M.; Minamisawa, S.; Umemura, S.; Ishikawa, Y. Type 5 adenylyl cyclase plays a major role in stabilizing heart rate in response to microgravity induced by parabolic flight (2008), J. Appl. Physiol., 105, 173-179.
[Buboltz 2008] Buboltz, A.M.; Nicholson, T.L.; Parette, M.R.; Hester, S.E.; Parkhill, J.; Harvill, E.T. Replacement of adenylate cyclase toxin in a lineage of Bordetella bronchiseptica (2008), J. Bacteriol., 190, 5502-5511.
[Jiang 2008] Jiang, L.I.; Collins, J.; Davis, R.; Fraser, I.D.; Sternweis, P.C. Regulation of cAMP responses by the G12/13 pathway converges on adenylyl cyclase VII (2008), J. Biol. Chem., 283, 23429-23439.
[Guo 2008] Guo, Q.; Jureller, J.E.; Warren, J.T.; Solomaha, E.; Florian, J.; Tang, W.J. Protein-protein docking and analysis reveal that two homologous bacterial adenylyl cyclase toxins interact with calmodulin differently (2008), J. Biol. Chem., 283, 23836-23845.
[Hallows 2009] Hallows, K.R.; Wang, H.; Edinger, R.S.; Butterworth, M.B.; Oyster, N.M.; Li, H.; Buck, J.; Levin, L.R.; Johnson, J.P.; Pastor-Soler, N.M. Regulation of epithelial Na+ transport by soluble adenylyl cyclase in kidney collecting duct cells (2009), J. Biol. Chem., 284, 5774-5783.
[Sakihama 2008] Sakihama, T.; Masuda, K.; Sato, T.; Doi, T.; Kodama, T.; Hamakubo, T. Functional reconstitution of G-protein-coupled receptor-mediated adenylyl cyclase activation by a baculoviral co-display system (2008), J. Biotechnol., 135, 28-33.
[Tovey 2008] Tovey, S.C.; Dedos, S.G.; Taylor, E.J.; Church, J.E.; Taylor, C.W. Selective coupling of type 6 adenylyl cyclase with type 2 IP3 receptors mediates direct sensitization of IP3 receptors by cAMP (2008), J. Cell Biol., 183, 297-311.
[Kamanova 2008] Kamanova, J.; Kofronova, O.; Masin, J.; Genth, H.; Vojtova, J.; Linhartova, I.; Benada, O.; Just, I.; Sebo, P. Adenylate cyclase toxin subverts phagocyte function by RhoA inhibition and unproductive ruffling (2008), J. Immunol., 181, 5587-5597.
[Schlicker 2008] Schlicker, C.; Rauch, A.; Hess, K.C.; Kachholz, B.; Levin, L.R.; Buck, J.; Steegborn, C. Structure-based development of novel adenylyl cyclase inhibitors (2008), J. Med. Chem., 51, 4456-4464.
[Kim 2008] Kim, K.S.; Lee, K.W.; Baek, I.S.; Lim, C.M.; Krishnan, V.; Lee, J.K.; Nestler, E.J.; Han, P.L. Adenylyl cyclase-5 activity in the nucleus accumbens regulates anxiety-related behavior (2008), J. Neurochem., 107, 105-115.
[Jackson 2009] Jackson, C.R.; Chaurasia, S.S.; Zhou, H.; Haque, R.; Storm, D.R.; Michael Iuvone, P. Essential roles of dopamine D4 receptors and the type 1 adenylyl cyclase in photic control of cyclic AMP in photoreceptor cells (2009), J. Neurochem., 109, 148-157.
[Moore 2008] Moore, S.W.; Lai Wing Sun, K.; Xie, F.; Barker, P.A.; Conti, M.; Kennedy, T.E. Soluble adenylyl cyclase is not required for axon guidance to netrin-1 (2008), J. Neurosci., 28, 3920-3924.
[Zhang 2008] Zhang, M.; Moon, C.; Chan, G.C.; Yang, L.; Zheng, F.; Conti, A.C.; Muglia, L.; Muglia, L.J.; Storm, D.R.; Wang, H. Ca-stimulated type 8 adenylyl cyclase is required for rapid acquisition of novel spatial information and for working/episodic-like memory (2008), J. Neurosci., 28, 4736-4744.
[Iwasato 2008] Iwasato, T.; Inan, M.; Kanki, H.; Erzurumlu, R.S.; Itohara, S.; Crair, M.C. Cortical adenylyl cyclase 1 is required for thalamocortical synapse maturation and aspects of layer IV barrel development (2008), J. Neurosci., 28, 5931-5943.
[Davis-Taber 2008] Davis-Taber, R.; Baker, S.; Lehto, S.G.; Zhong, C.; Surowy, C.S.; Faltynek, C.R.; Scott, V.E.; Honore, P. Central pituitary adenylate cyclase 1 receptors modulate nociceptive behaviors in both inflammatory and neuropathic pain states (2008), J. Pain, 9, 449-456.
[Lomovatskaya 2008] Lomovatskaya, L.A.; Romanenko, A.S.; Filinova, N.V. Plant adenylate cyclases (2008), J. Recept. Signal Transduct. Res., 28, 531-542.
[Cheung 2009] Cheung, G.Y.; Kelly, S.M.; Jess, T.J.; Prior, S.; Price, N.C.; Parton, R.; Coote, J.G. Functional and structural studies on different forms of the adenylate cyclase toxin of Bordetella pertussis (2009), Microb. Pathog., 46, 36-42.
[Martin 2009] Martin, A.C.; Willoughby, D.; Ciruela, A.; Ayling, L.J.; Pagano, M.; Wachten, S.; Tengholm, A.; Cooper, D.M. Capacitative Ca2+ entry via Orai1 and STIM1 regulates adenylyl cyclase type 8 (2009), Mol. Pharmacol., 75, 830-842.
[Ristori 2008] Ristori, C.; Ferretti, M.E.; Pavan, B.; Cervellati, F.; Casini, G.; Catalani, E.; Dal Monte, M.; Biondi, C. Adenylyl cyclase/cAMP system involvement in the antiangiogenic effect of somatostatin in the retina. Results from transgenic mice (2008), Neurochem. Res., 33, 1247-1255.
[Mostany 2008] Mostany, R.; Diaz, A.; Valdizan, E.M.; Rodriguez-Munoz, M.; Garzon, J.; Hurle, M.A. Supersensitivity to mu-opioid receptor-mediated inhibition of the adenylyl cyclase pathway involves pertussis toxin-resistant Galpha protein subunits (2008), Neuropharmacology, 54, 989-997.
[Dwivedi 2008] Dwivedi, Y.; Pandey, G.N. Adenylyl cyclase-cyclicAMP signaling in mood disorders: Role of the crucial phosphorylating enzyme protein kinase A (2008), Neuropsychiatr. Disease Treat., 4, 161-176.
[Sadana 2009] Sadana, R.; Dessauer, C.W. Physiological roles for G protein-regulated adenylyl cyclase isoforms: insights from knockout and overexpression studies (2009), Neurosignals, 17, 5-22.
[Ono 2008] Ono, T.; Cabrita-Santos, L.; Leitao, R.; Bettiol, E.; Purcell, L.A.; Diaz-Pulido, O.; Andrews, L.B.; Tadakuma, T.; Bhanot, P.; Mota, M.M.; Rodriguez, A. Adenylyl cyclase alpha and cAMP signaling mediate Plasmodium sporozoite apical regulated exocytosis and hepatocyte infection (2008), PLoS Pathog., 4, e1000008.
[Ryzhov 2009] Ryzhov, S.; Zaynagetdinov, R.; Goldstein, A.E.; Matafonov, A.; Biaggioni, I.; Feoktistov, I. Differential role of the carboxy-terminus of the A(2B) adenosine receptor in stimulation of adenylate cyclase, phospholipase Cbeta, and interleukin-8 (2009), Purinergic Signal., 5, 289-298.
[Marquez 2008] Marquez, B.; Suarez, S.S. Soluble adenylyl cyclase is required for activation of sperm but does not have a direct effect on hyperactivation (2008), Reprod. Fertil. Dev., 20, 247-252.
[Gallagher 2011] Gallagher, D.T.; Kim, S.K.; Robinson, H.; Reddy, P.T. Active-site structure of class IV adenylyl cyclase and transphyletic mechanism (2011), J. Mol. Biol., 405, 787-803.
[Pinto 2011] Pinto, C.; Lushington, G.H.; Richter, M.; Gille, A.; Geduhn, J.; Koenig, B.; Mou, T.C.; Sprang, S.R.; Seifert, R. Structure-activity relationships for the interactions of 2'- and 3'-(O)-(N-methyl)anthraniloyl-substituted purine and pyrimidine nucleotides with mammalian adenylyl cyclases (2011), Biochem. Pharmacol., 82, 358-370.
[Imber 2014] Imber, A.N.; Santin, J.M.; Graham, C.D.; Putnam, R.W. A HCO3--dependent mechanism involving soluble adenylyl cyclase for the activation of Ca2+ currents in locus coeruleus neurons (2014), Biochim. Biophys. Acta, 1842, 2569-2578.
[Heindorff 2012] Heindorff, K.; Blenau, W.; Walz, B.; Baumann, O. Characterization of a Ca2+/calmodulin-dependent AC1 adenylyl cyclase in a non-neuronal tissue, the blowfly salivary gland (2012), Cell Calcium, 52, 103-112.
[Balfanz 2012] Balfanz, S.; Ehling, P.; Wachten, S.; Jordan, N.; Erber, J.; Mujagic, S.; Baumann, A. Functional characterization of transmembrane adenylyl cyclases from the honeybee brain (2012), Insect Biochem. Mol. Biol., 42, 435-445.
[Selwa 2014] Selwa, E.; Davi, M.; Chenal, A.; Sotomayor-Perez, A.C.; Ladant, D.; Malliavin, T.E. Allosteric activation of Bordetella pertussis adenylyl cyclase by calmodulin: molecular dynamics and mutagenesis studies (2014), J. Biol. Chem., 289, 21131-21141.
[Nikolic 2013] Nikolic, I.; Mitrovic, M.; Zelen, I.; Zaric, M.; Kastratovic, T.; Stanojevic, M.; Nenadovic, M.; Stojanovic, T. Inhibitory role of monovalent ions on rat brain cortex adenylyl cyclase activity (2013), J. Enzyme Inhib. Med. Chem., 28, 1061-1066.
[Topal 2012] Topal, H.; Fulcher, N.B.; Bitterman, J.; Salazar, E.; Buck, J.; Levin, L.R.; Cann, M.J.; Wolfgang, M.C.; Steegborn, C. Crystal structure and regulation mechanisms of the CyaB adenylyl cyclase from the human pathogen Pseudomonas aeruginosa (2012), J. Mol. Biol., 416, 271-286.
[Salazar 2012] Salazar, E.; Bank, E.M.; Ramsey, N.; Hess, K.C.; Deitsch, K.W.; Levin, L.R.; Buck, J. Characterization of Plasmodium falciparum adenylyl cyclase-beta and its role in erythrocytic stage parasites (2012), PLoS ONE, 7, e39769.
[Kleinboelting 2014] Kleinboelting, S.; Diaz, A.; Moniot, S.; van den Heuvel, J.; Weyand, M.; Levin, L.R.; Buck, J.; Steegborn, C. Crystal structures of human soluble adenylyl cyclase reveal mechanisms of catalysis and of its activation through bicarbonate (2014), Proc. Natl. Acad. Sci. USA, 111, 3727-3732.
[Barott 2013] Barott, K.L.; Helman, Y.; Haramaty, L.; Barron, M.E.; Hess, K.C.; Buck, J.; Levin, L.R.; Tresguerres, M. High adenylyl cyclase activity and in vivo cAMP fluctuations in corals suggest central physiological role (2013), Sci. Rep., 3, 1379.
[Ohki 2016] Ohki, M.; Sugiyama, K.; Kawai, F.; Tanaka, H.; Nihei, Y.; Unzai, S.; Takebe, M.; Matsunaga, S.; Adachi, S.; Shibayama, N.; Zhou, Z.; Koyama, R.; Ikegaya, Y.; Takahashi, T.; Tame, J.R.; Iseki, M.; Park, S.Y. Structural insight into photoactivation of an adenylate cyclase from a photosynthetic cyanobacterium (2016), Proc. Natl. Acad. Sci. USA, 113, 6659-6664 .
[Ohki 2017] Ohki, M.; Sato-Tomita, A.; Matsunaga, S.; Iseki, M.; Tame, J.R.H.; Shibayama, N.; Park, S.Y. Molecular mechanism of photoactivation of a light-regulated adenylate cyclase (2017), Proc. Natl. Acad. Sci. USA, 114, 8562-8567 .
[Zhou 2016] Zhou, Z.; Tanaka, K.; Matsunaga, S.; Iseki, M.; Watanabe, M.; Matsuki, N.; Ikegaya, Y.; Koyama, R. Photoactivated adenylyl cyclase (PAC) reveals novel mechanisms underlying cAMP-dependent axonal morphogenesis (2016), Sci. Rep., 5, 19679 .